CBSS-323850.3.peg.3269

Functional roles, each with the reactions it catalyses.

Diaminopimelate epimerase (EC 5.1.1.7)
  LL-2,6-Diaminopimelate <=> meso-2,6-Diaminopimelate (rxn01974)
Diaminopimelate decarboxylase (EC 4.1.1.20)
  H+ + meso-2,6-Diaminopimelate => CO2 + L-Lysine (rxn00313)

Class: Clustering-based subsystems > Hypothetical in Lysine biosynthetic cluster